(2E,6E)-farnesyl diphosphate = calarene + diphosphate
Rhea reaction RHEA:73979

Left side:
- (2E,6E)-farnesyl diphosphate [2-trans,6-trans-farnesyl diphosphate(3−)]: CHEBI:175763; formula C15H25O7P2, charge -3; SMILES CC(C)=CCC/C(C)=C/CC/C(C)=C/COP(=O)([O-])OP(=O)([O-])[O-]
Right side:
- calarene [1(10)-Aristolene]: CHEBI:167398; formula C15H24, charge 0; SMILES CC1CCC=C2CCC3C(C3(C)C)C21C
- diphosphate [diphosphate(3−)]: CHEBI:33019; formula HO7P2, charge -3; SMILES O=P([O-])([O-])OP(=O)([O-])O
Reaction SMILES (left to right): CC(C)=CCC/C(C)=C/CC/C(C)=C/COP(=O)([O-])OP(=O)([O-])[O-]>>CC1CCC=C2CCC3C(C3(C)C)C21C.O=P([O-])([O-])OP(=O)([O-])O
Status: approved, chemically balanced.

Enzymes curated in Swiss-Prot (1 proteins, 1 organisms):
- Dictyostelium discoideum (Social amoeba): TPS3, Terpene synthase 3 (Q86II4; physiological direction left-to-right; experimental; PMID:27790999)

Literature: PMID:27790999
